Organism: Homo sapiens

Subunits
Potassium voltage-gated channel subfamily KQT member 1 (KCNQ1, UniProt P51787). Probably important in cardiac repolarization. Associates with KCNE1 (MinK) to form the I(Ks) cardiac potassium current. Elicits a rapidly activating, potassium-selective outward current. Muscarinic agonist oxotremorine-M strongly suppresses KCNQ1/KCNE1 current in CHO cells in which cloned KCNQ1/KCNE1 channels were coexpressed with M1 muscarinic receptors. May associate also with KCNE3 (MiRP2) to form the potassium channel that is important for cyclic AMP-stimulated intestinal secretion of chloride ions, which is reduced in cystic fibrosis and pathologically stimulated in cholera and other forms of secretory diarrhea
Potassium voltage-gated channel subfamily E member 1 (KCNE1, UniProt P15382). Ancillary protein that assembles as a beta subunit with a voltage-gated potassium channel complex of pore-forming alpha subunits. Modulates the gating kinetics and enhances stability of the channel complex. Assembled with KCNQ1/KVLQT1 is proposed to form the slowly activating delayed rectifier cardiac potassium (IKs) channel. The outward current reaches its steady state only after 50 seconds. Assembled with KCNH2/HERG may modulate the rapidly activating component of the delayed rectifying potassium current in heart (IKr)

Transport
Potassium: Cardiomyocyte, Cytosol => Extracellular Space; transporter in Cardiomyocyte, Cell Membrane

Enzyme or complex: Voltage-gated slow delayed rectifying potassium channel (IK5)